EVGS-MONOMER (cpd29251) in ModelSEED biochemistry

Formed in:
- EVGA-MONOMER + PHOSPHO-EVGS <=> EVGS-MONOMER + PHOSPHO-EVGA (rxn27850)
Consumed in:
- ATP + EVGS-MONOMER <=> ADP + MONOMER0-4184 (rxn28758)